Acetyl-CoA biosynthesis in Buchnera aphidicola subsp. Cinara cedri (strain Cc)

Class: Metabolic intermediate biosynthesis

Sub-pathway: acetyl-CoA from acetate
Step 1 of 2: Acetate kinase, gene ackA (BCc_114), UniProt Q057V8, EC 2.7.2.1
  acetate + ATP = acetyl phosphate + ADP [RHEA:11352]
  Cofactors: Mg(2+), Mn(2+)
  Location: Cytoplasm
  Evidence for the pathway: by sequence model
